Organism: Homo sapiens
Source: PhosphoSitePlus regulatory sites

Modified sites with a known effect (2):
- Y524 phosphorylation: RRGSGELyEHEKDLV | domain PI3Ka | process: carcinogenesis, induced; cell growth, induced; apoptosis, inhibited | PMID 24213578
- S1039 phosphorylation: NWLAHNVsKDNRQ__ | function: enzymatic activity, inhibited | process: carcinogenesis, induced; cell growth, induced; apoptosis, inhibited | PMID 10064595; 24213578

Protein: PIK3CD (phosphatidylinositol-4,5-bisphosphate 3-kinase catalytic subunit delta)
Protein type: Carbohydrate Metabolism - inositol phosphate; EC 2.7.1.153; KINASE; Kinase, lipid; Motility/polarity/chemotaxis
UniProt: O00329
